References for The Non ABC Multidrug Exporter (N-MDE) Family (TC 9.A.1)

Awasthi, S., J. Cheng, S.S. Singhal, M.K. Saini, U. Pandya, S. Pikula, J. Bandorowicz-Pikula, S.V. Singh, P. Zimniak, and Y.C. Awasthi. (2000). Novel function of human RLIP76: ATP-dependent transport of glutathione conjugates and doxorubicin. Biochemistry. 39: 9327-9334.
Awasthi, Y.C., R. Sharma, S. Yadav, S. Dwivedi, A. Sharma, and S. Awasthi. (2007). The non-ABC drug transporter RLIP76 (RALBP-1) plays a major role in the mechanisms of drug resistance. Curr. Drug Metab. 8: 315-323.
Bandaru, M., O.F. Sultana, M.A. Islam, A. Rainier, and P.H. Reddy. (2024). Rlip76 in ageing and Alzheimer''s disease: Focus on oxidative stress and mitochondrial mechanisms. Ageing Res Rev 103: 102600. [Epub: Ahead of Print]
Bohdanowicz, M., D.M. Balkin, P. De Camilli, and S. Grinstein. (2012). Recruitment of OCRL and Inpp5B to phagosomes by Rab5 and APPL1 depletes phosphoinositides and attenuates Akt signaling. Mol. Biol. Cell 23: 176-187.
Del Rivero Morfin, P.J., D.S. Chavez, S. Jayaraman, L. Yang, S.M. Geisler, A.L. Kochiss, P. Tuluc, H.M. Colecraft, S.O. Marx, X.S. Liu, A.M. Rajadhyaksha, and M. Ben-Johny. (2024). A genetically encoded actuator boosts L-type calcium channel function in diverse physiological settings. Sci Adv 10: eadq3374.
Förstner, P., F. Bayer, N. Kalu, S. Felsen, C. Förtsch, A. Aloufi, D.Y. Ng, T. Weil, E.M. Nestorovich, and H. Barth. (2014). Cationic PAMAM dendrimers as pore-blocking binary toxin inhibitors. Biomacromolecules 15: 2461-2474.
Goldfinger, L.E. and S. Lee. (2013). Emerging treatments in lung cancer - targeting the RLIP76 molecular transporter. Lung Cancer (Auckl) 2013: 61-69.
Jiang, X., H. Lin, Q. Zhu, H. Chen, Y. Huang, X.F. Huang, and D. Wang. (2025). Clinical features and genetic analysis of nine Chinese children with Dent disease and identification of three novel and variants. Ren Fail 47: 2476222.
Jullien-Flores, V., O. Dorseuil, F. Romero, F. Letourneur, S. Saragosti, R. Berger, A. Tavitian, G. Gacon, and J.H. Camonis. (1995). Bridging Ral GTPase to Rho pathways. RLIP76, a Ral effector with CDC42/Rac GTPase-activating protein activity. J. Biol. Chem. 270: 22473-22477.
Kisseleva, M.V., M.P. Wilson, and P.W. Majerus. (2000). The isolation and characterization of a cDNA encoding phospholipid-specific inositol polyphosphate 5-phosphatase. J. Biol. Chem. 275: 20110-20116.
Mott, H.R. and D. Owen. (2010). RLIP76 (RalBP1): The first piece of the structural puzzle. Small GTPases 1: 157-160.
Sharma, R., S.S. Singhal, J. Cheng, Y. Yang, A. Sharma, P. Zimniak, S. Awasthi, and Y.C. Awasthi. (2001). RLIP76 is the major ATP-dependent transporter of glutathione-conjugates and doxorubicin in human erythrocytes. Arch Biochem Biophys 391: 171-179.